Pathway figure: SARS-CoV-2 in coagulation
Paper: COVID-19 Usurps Host Regulatory Networks. Colleen S. Curran, et al. Front Pharmacol. 2020;11:1278. PMC7456869, Figure 6
Candidate Homo sapiens genes, from OCR of the figure and alias matching: PLG, ACE2, ACE

Caption: SARS-CoV-2 in coagulation. Primary hemostasis controls platelet aggregation and secondary hemostasis promotes fibrin formation through the clotting cascade, the latter involving intrinsic and extrinsic pathways. In the intrinsic pathway, damage-induced release of endothelial collagen activates factor XII (factor XIIa), which is a reaction that is also involved in the initiation of plasma kallikrein. Factor XIIa acts as a catalyst to activate factor XI to factor XIa. Factor XIa activates factor IX to factor IXa and the latter, acting with factor VIIIa as a cofactor, activates factor X to factor Xa. Tissue injury releases tissue factor into the blood, which activates platelets to induce neutrophil extracellular trap (NET) formation. The components of NETs reciprocally activate platelets and their aggregation. In the extrinsic pathway, tissue factor activates factor VII (factor VIIa), which activates factor X (factor Xa). The common coagulation pathway commences at factor X, with factor Xa, factor Va, calcium and platelet phospholipids forming the prothrombinase complex, which activates prothrombin (factor II) to thrombin (factor IIa). Thrombin cleaves factor V, VIII, factor XIII and fibrinogen. Polymerization of the formed fibrinopeptides produces fibrin, which is covalently cross-linked by FXIIIa to form a stable nascent fibrin clot. These processes can be antagonized by the heparin-dependent activity of antithrombin and plasmin degradation of fibrin into soluble fibrin degradation products (e.g. D-dimer). Plasmin formation is reduced by angiotensin II- or IL-6-induced plasminogen activator inhibitor (PAI)-1, which antagonizes the activity of urokinase plasminogen activator (uPA) and tissue plasminogen activator (tPA). SARS-CoV-2-induced degradation of ACE2 reduces ACE2 cleavage of angiotensin I and II and the anti-inflammatory effects of the ACE2 fragment [Ang-(1-7)], suggesting that inhibitors of RAAS [e.g. ACE inhibitor (ACEi)] may counter the effects of SARS-CoV-2. Mast cells activated by thrombin or complement (C5a) also contribute to coagulation through the preferential production of IL-6 and PAI-1. Drugs that inhibit IL-6 signals (e.g. anti-IL-6 receptor antibodies) may inhibit IL-6-induced PAI-1 production and IL-6 recruitment of neutrophils. Statins also inhibit IL-6 production, the activity of neutrophils and the functions of activated protein C. The use of inhibitors (i) to the clotting cascade such as factor Xa (e.g. apixaban) and factor IIa (e.g. carfilzomib) may impede SARS-CoV-2-induced coagulation responses. Lastly, low molecular weight heparin (LMWH) therapy may promote the effects of anti-thrombin and inhibit the functions of the alarmin, heparin binding protein (HBP), which binds glycosaminoglycan moieties of cell surface proteoglycans and promotes endothelial permeability.
